MNXR199503: sarcosine oxidase (5,10-methylenetetrahydrofolate-forming)

Reaction: a tetrahydrofolate (MNXM13027) + sarcosine (MNXM300) + O2 (MNXM735438) = a 5,10-methylenetetrahydrofolate (MNXM162297) + glycine (MNXM29) + H2O2 (MNXM732620)
Not balanced or not checked.
Compounds:
- a tetrahydrofolate (MNXM13027; metacycM:THF-GLU-N), C19H21N7O5*, charge -1, SMILES [*]C(=O)CC[C@H](NC(=O)C1=CC=C(NC[C@H]2CNC3=C(N2)C(=O)NC(N)=N3)C=C1)C(=O)[O-]
- sarcosine (MNXM300; chebi:57433), C3H7NO2, charge 0, SMILES C[NH2+]CC(=O)[O-]
- O2 (MNXM735438; chebi:15379), O2, charge 0, SMILES O=O
- a 5,10-methylenetetrahydrofolate (MNXM162297; metacycM:METHYLENE-THF-GLU-N), C20H21N7O5*, charge -1, SMILES [*]C(=O)CC[C@H](NC(=O)C1=CC=C(N2C[C@H]3CNC4=C(C(=O)NC(N)=N4)N3C2)C=C1)C(=O)[O-]
- glycine (MNXM29; chebi:57305), C2H5NO2, charge 0, SMILES [NH3+]CC(=O)[O-]
- H2O2 (MNXM732620; chebi:16240), H2O2, charge 0, SMILES [H]OO[H]
EC numbers: 1.5.3.24 (sarcosine oxidase (5,10-methylenetetrahydrofolate-forming))

The same reaction in each source database:
- MetaCyc RXN-22742: dioxygen + a tetrahydrofolate + sarcosine => glycine + a 5,10-methylenetetrahydrofolate + hydrogen peroxide
